Target family: Cyclic GMP-AMP turnover
Class: enzyme

Members:
- cyclic GMP-AMP synthase: CGAS (cyclic GMP-AMP synthase)
- ectonucleotide pyrophosphatase/phosphodiesterase 1: ENPP1 (ectonucleotide pyrophosphatase/phosphodiesterase 1)